Ortholog: phosphatidylinositol transfer protein SFH5
KEGG ortholog K19996
Symbol: SFH5

Functional classification
  KEGG Orthology (KO) > Brite Hierarchies > Protein families: genetic information processing > Membrane trafficking
  Membrane trafficking > Exocytosis > Others > Others

Genes in model organisms
  Saccharomyces cerevisiae (budding yeast): SFH5

References
  Li X et al. Identification of a novel family of nonclassic yeast phosphatidylinositol transfer proteins whose function modulates phospholipase D activity and Sec14p-independent cell growth. Mol Biol Cell 11:1989-2005 (2000) doi:10.1091/mbc.11.6.1989
